# dopamine/3-methoxy-4,5-dihydroxyphenethylamine O-methyltransferase
KEGG ortholog K29215
Symbol: OMT2_6
EC: 2.1.1.-

Pathways
- Biosynthesis of various alkaloids (map00996)
- Metabolic pathways (map01100)
- Biosynthesis of secondary metabolites (map01110)

Modules
- Mescaline biosynthesis, tyrosine => mescaline (M01072)
